S-adenosyl 3-(methylsulfanyl)propylamine + spermidine = N(4)-aminopropylspermidine + S-methyl-5'-thioadenosine + H(+)
Rhea reaction RHEA:42876

Left side:
- S-adenosyl 3-(methylsulfanyl)propylamine [S-adenosylmethioninaminium]: CHEBI:57443; formula C14H24N6O3S, charge 2; SMILES C[S+](CCC[NH3+])C[C@H]1O[C@@H](n2cnc3c(N)ncnc32)[C@H](O)[C@@H]1O
- spermidine [spermidine(3+)]: CHEBI:57834; formula C7H22N3, charge 3; SMILES [NH3+]CCCC[NH2+]CCC[NH3+]
Right side:
- N(4)-aminopropylspermidine [N4-aminopropylspermidine(4+)]: CHEBI:82770; formula C10H30N4, charge 4; SMILES [NH3+]CCCC[NH+](CCC[NH3+])CCC[NH3+]
- S-methyl-5'-thioadenosine [5'-S-methyl-5'-thioadenosine]: CHEBI:17509; formula C11H15N5O3S, charge 0; SMILES CSC[C@H]1O[C@@H](n2cnc3c(N)ncnc32)[C@H](O)[C@@H]1O
- H(+) [hydron]: CHEBI:15378; formula H, charge 1; SMILES [H+]
Reaction SMILES (left to right): C[S+](CCC[NH3+])C[C@H]1O[C@@H](N2C=NC3=C2N=CN=C3N)[C@H](O)[C@@H]1O.[NH3+]CCCC[NH2+]CCC[NH3+]>>[NH3+]CCCC[NH+](CCC[NH3+])CCC[NH3+].CSC[C@H]1O[C@@H](N2C=NC3=C2N=CN=C3N)[C@H](O)[C@@H]1O.[H+]
Status: approved, chemically balanced.
Cross-references: KEGG R11159; MetaCyc RXN-15864
Comment: RHEA:42876 part of RHEA:44132

Literature: PMID:24610711
